Pathway figure: PSMG2-controlled proteasome-autophagy balance mediates the tolerance for MEK-targeted therapy in triple-negative breast cancer
Paper: PSMG2-controlled proteasome-autophagy balance mediates the tolerance for MEK-targeted therapy in triple-negative breast cancer. Xueyan Wang, et al. Cell Rep Med. 2022 Sep 20;3(9):100741. PMC9512673, F7
Text mining of the figure suggests these Homo sapiens genes: PIK3CA, PIK3CB, PIK3CD, PIK3CG, PIK3R3, PIK3R4, PIK3R5, PIK3R6, PIK3R1, PIK3R2, PSMA1, PSMA2, PSMA3, PSMA4, PSMA5, PSMA6, PSMA7, PSMA8, PSMB1, PSMB10, PSMB2, PSMB3, PSMB4, PSMB5, PSMB6, PSMB7, PSMB8, PSMB9, PSMC1, PSMC2, PSMC3, PSMC4, PSMC5, PSMC6, PSMD1, PSMD10, PSMD11, PSMD12, PSMD13, PSMD14, PSMD2, PSMD3, PSMD4, PSMD5, PSMD6, PSMD7, PSMD8, PSMD9, PSME1, PSME2, PSME3, PSMF1, SEM1, USP5, PDPK1, AKT1, AKT2, AKT3, ZHX2, ARAF, BRAF, RAF1, MAP2K7, MAP2K1, MAP2K2, EPHB2, MAPK1, MAPK3

Caption: Schematic diagram of MEK-inhibitor-resistance mechanism in TNBC cells(A and B) Activation of the AKT pathway by MEK inhibition contributes to drug resistance in MEKi-sensitive TNBC cells.(C and D) The proteasome-autophagy balance mediates drug resistance in MEKi-resistant TNBC cells.
